Abcc2 mouse PMID:16421286
GO-CAM causal activity model. Organism: Mus musculus.
Gene products: Abcc2, Abcc4

Activities in causal order:
1. activity of Abcc2 [PMID 16421286]
   is causally upstream of or within step 2 (pigment metabolic process) [PMID 16421286]
2. pigment metabolic process
   occurs in: serum [PMID 16421286]
   bilirubin
3. activity of Abcc2 [PMID 16421286]
   is causally upstream of or within step 4 (pigment metabolic process) [PMID 16421286]
4. pigment metabolic process
   occurs in: urine [PMID 16421286]
   bilirubin
5. activity of Abcc2 [PMID 16421286]
   is causally upstream of or within step 6 (glutathione transport) [PMID 16421286]
6. glutathione transport
   occurs in: bile [PMID 16421286]
7. activity of Abcc2 [PMID 16421286]
   is causally upstream of or within step 8 (bilirubin transport) [PMID 16421286]
8. bilirubin transport
   occurs in: bile [PMID 16421286]
9. activity of Abcc2 [PMID 16421286]
   is causally upstream of or within step 10 (gene expression) [PMID 16421286]
10. gene expression
   input: Abcc4 [PMID 16421286]
   occurs in: liver [PMID 16421286]
11. activity of Abcc2 [PMID 16421286]
   is causally upstream of or within step 12 (gene expression) [PMID 16421286]
12. gene expression
   input: Abcc4 [PMID 16421286]
   occurs in: renal cortex [PMID 16421286]